(6S)-6-beta-Hydroxy-1,4,5,6-tetrahydronicotinamide-adenine dinucleotide (cpd02951) in ModelSEED biochemistry

formula C21H29N7O15P2, charge -2, mass 681.0; SMILES NC(=O)C1=CN([C@@H]2O[C@H](COP(=O)([O-])OP(=O)([O-])OC[C@H]3O[C@@H](n4cnc5c(N)ncnc54)[C@H](O)[C@@H]3O)[C@@H](O)[C@H]2O)[C@@H](O)CC1; InChIKey IDBZKGQRLBFUFQ-VPHRTNKSSA-L

Synonyms: (6S)-6-Hydroxy-1,4,5,6-tetrahydronicotinamide-adenine dinucleotide; (6S)-6beta-Hydroxy-1,4,5,6-tetrahydronicotinamide-adenine dinucleotide; (6S)-NADHX; (S)-NADHX; (S)-NADH-hydrate; 6beta-Hydroxy-1,4,5,6-tetrahydronicotinamide-adenine dinucleotide

KEGG C04856; MetaCyc CPD-653; ChEBI 64074

Formed in:
- (6R)-6-beta-hydroxy-1,4,5,6-tetrahydronicotinamide-adenine dinucleotide <=> (6S)-6-beta-Hydroxy-1,4,5,6-tetrahydronicotinamide-adenine dinucleotide (rxn23155, EC 5.1.99.-, 5.1.99.6)
Consumed in:
- ATP + (6S)-6-beta-Hydroxy-1,4,5,6-tetrahydronicotinamide-adenine dinucleotide => NADH + ADP + Phosphate + H+ (rxn00099, EC 4.2.1.93)
- (6S)-6-beta-Hydroxy-1,4,5,6-tetrahydronicotinamide-adenine dinucleotide => H2O + NADH (rxn23156)
- ADP + (6S)-6-beta-Hydroxy-1,4,5,6-tetrahydronicotinamide-adenine dinucleotide => NADH + Phosphate + AMP + H+ (rxn26454, EC 4.2.1.-, 4.2.1.136)